PREX2
Organism: Homo sapiens
Identifier: Q70Z35
Protein name: Phosphatidylinositol 3,4,5-trisphosphate-dependent Rac exchanger 2 protein

Regulation collected from pathway and interaction resources:
- PTEN (Phosphatidylinositol 3,4,5-trisphosphate 3-phosphatase and dual-specificity protein phosphatase PTEN) inhibits PREX2 [SIGNOR, SPIKE; PMID 25829446, 19729658]
- PAK1 (Serine/threonine-protein kinase PAK 1) inhibits PREX2 [PhosphoSite, SIGNOR, iPTMnet; PMID 26438819]
- PAK2 (Serine/threonine-protein kinase PAK 2) inhibits PREX2 [PhosphoSite, SIGNOR, iPTMnet; PMID 26438819]
- PPP1CA (Serine/threonine-protein phosphatase PP1-alpha catalytic subunit) activates PREX2 [SIGNOR; PMID 26438819]
- PPP2CA (Serine/threonine-protein phosphatase 2A catalytic subunit alpha isoform) activates PREX2 [SIGNOR; PMID 26438819]
- TGFBR1 (TGF-beta receptor type-1) acts on PREX2 [HPRD, PhosphoPoint; PMID 15761153]
- E2F4 (Transcription factor E2F4) regulates transcription of PREX2 [HTRIdb; PMID 17531812]
- hsa-miR-338 targets the mRNA of PREX2 [miRTarBase, ncRDeathDB; PMID 24140344, 24375644]
- Small molecules without a cited paper, each acts on PREX2: 42611257 [CancerDrugsDB]
- Dephosphorylation at Ser1107 by PPP1CA [SIGNOR; PMID 26438819]; PPP2CA [SIGNOR; PMID 26438819]
- Phosphorylation at Ser1107 by PAK2 [PhosphoSite, SIGNOR; PMID 26438819]; PAK1 [PhosphoSite, SIGNOR; PMID 26438819]

Intercellular roles and location: intracellular